RNAseq analysis of treatment-dependent signaling changes during inflammation in a mouse cutaneous wound healing model
RNAseq analysis of treatment-dependent signaling changes during inflammation in a mouse cutaneous wound healing model. Georges St. Laurent, et al. BMC Genomics. 2021;22:854. PMC8614049, F6

Diclofenac and Tr14 effects in relation to biological pathways of tissue homeostasis and repair. The physiological effects of NSAIDs, such as diclofenac, are shown schematically in the left panel, compared to the putative actions of Tr14 in the right panel. NSAIDS have direct inhibitory on the cyclooxygenase enzymes, which alters numerous downstream eicosanoid actions on vasoconstriction/vasodilation, coagulation, chemotaxis, and inflammation/resolution. Tr14 does not directly inhibit COX enzymes, allowing a more natural wound repair process, but it does alter the mRNA levels for downstream enzymes in the pathway that might favor inflammation resolution

Possible Homo sapiens genes, matched automatically to the figure's text: WARS1, GPR162, PTGDS, HPGDS, LTA, B3GNT2, DLK1
